RHEA:55656: carotenoid chi-ring synthase

Enzyme classification: EC 1.3.99.40, carotenoid chi-ring synthase
Equation: a carotenoid beta-end derivative + 2 A = a carotenoid chi-end derivative + 2 AH2
Left side:
- a carotenoid beta-end derivative [carotenoid β-end derivative]: CHEBI:139120; formula C19H27R, charge 0; SMILES */C=C(C)/C=C/C=C(C)/C=C/C1=C(C)CCCC1(C)C
- 2 x A [hydrogen acceptor]: CHEBI:13193; formula R, charge 0; SMILES *
Right side:
- a carotenoid chi-end derivative [carotenoid χ-end group]: CHEBI:139130; formula C19H23R, charge 0; SMILES */C=C(C)/C=C/C=C(C)/C=C/c1ccc(C)c(C)c1C
- 2 x AH2 [hydrogen donor]: CHEBI:17499; formula H2R, charge 0; SMILES [H]*[H]
Reaction SMILES (left to right): */C=C(C)/C=C/C=C(C)/C=C/C1=C(C)CCCC1(C)C.*.*>>*/C=C(C)/C=C/C=C(C)/C=C/C1=C(C)C(C)=C(C)C=C1.[H]*[H].[H]*[H]
Status: approved, chemically balanced.
Cross-references: MetaCyc RXN-19144

Literature: PMID:22070388, PMID:18849428
